Glycocholate (cpd01318) in ModelSEED biochemistry

formula C26H42NO6, charge -1, mass 464.0; SMILES C[C@H](CCC(=O)NCC(=O)[O-])[C@H]1CC[C@H]2[C@@H]3[C@H](O)C[C@@H]4C[C@H](O)CC[C@]4(C)[C@H]3C[C@H](O)[C@]12C; InChIKey RFDAIACWWDREDC-FRVQLJSFSA-M

Synonyms: 3alpha,7alpha,12alpha-Trihydroxy-5beta-cholan-24-oylglycine; 3alpha,7alpha,12alpha-trihydroxy-5beta-cholan-24-oylglycine; Glycocholic acid; N-(3alpha,7alpha,12alpha-trihydroxy-5beta-cholan-24-oyl)glycinate; glycocholic acid

KEGG C01921; MetaCyc GLYCOCHOLIC_ACID; ChEBI 29746; BiGG gchola

Formed in:
- Glycine + Choloyl-CoA <=> CoA + H+ + Glycocholate (rxn02638, EC 2.3.1.65)
- H2O [inside] + ATP [inside] + Glycocholate [inside] => ADP [inside] + Phosphate [inside] + H+ [inside] + Glycocholate [outside] (rxn52877)
- H2O [inside] + ATP [inside] + GSH [inside] + Glycocholate [inside] <=> ADP [inside] + Phosphate [inside] + GSH [outside] + H+ [inside] + Glycocholate [outside] (rxn56082)
- Adenosine 3-5-bisphosphate + H+ + glycocholate 7-sulfate => 3-phosphoadenylylsulfate + Glycocholate (rxn56344)
Consumed in:
- H2O + Glycocholate <=> Glycine + Cholate (rxn04068, EC 3.5.1.24)
- NAD + Glycocholate <=> NADH + H+ + 7-oxo-glycodeoxycholate (rxn53583)